Cfh PMID:28057640
GO-CAM causal activity model. Organism: Mus musculus.

Activities in causal order:
1. activity of Cfh [PMID 28057640]
   is causally upstream of or within step 2 (retina development in camera-type eye) [PMID 28057640]
2. retina development in camera-type eye
   input: C3 [PMID 28057640]; Cfd [PMID 28057640]
3. activity of Cfh [PMID 28057640]
   is causally upstream of or within retina development in camera-type eye [PMID 28057640]
4. activity of Cfh [PMID 28057640]
   is causally upstream of or within vascular associated smooth muscle cell differentiation [PMID 28057640]
5. activity of C3 [PMID 28057640]
   is causally upstream of or within step 6 (retina development in camera-type eye) [PMID 28057640]
6. retina development in camera-type eye
   input: Cfh [PMID 28057640]; Cfd [PMID 28057640]
7. activity of Cfh [PMID 28057640]
   is causally upstream of or within step 8 (vascular associated smooth muscle cell differentiation) [PMID 28057640]
8. vascular associated smooth muscle cell differentiation
   input: C3 [PMID 28057640]; Cfd [PMID 28057640]
9. activity of C3 [PMID 28057640]
   is causally upstream of or within step 10 (vascular associated smooth muscle cell differentiation) [PMID 28057640]
10. vascular associated smooth muscle cell differentiation
   input: Cfh [PMID 28057640]; Cfd [PMID 28057640]
11. activity of Cfd [PMID 28057640]
   is causally upstream of or within step 12 (retina development in camera-type eye) [PMID 28057640]
12. retina development in camera-type eye
   input: Cfh [PMID 28057640]; C3 [PMID 28057640]
13. activity of Cfd [PMID 28057640]
   is causally upstream of or within step 14 (vascular associated smooth muscle cell differentiation) [PMID 28057640]
14. vascular associated smooth muscle cell differentiation
   input: Cfh [PMID 28057640]; C3 [PMID 28057640]

Gene products: C3, Cfd, Cfh